Pathway figure: Competing endogenous RNA (ceRNA) mechanisms and potential downstream regulatory mechanisms of NNT-AS1
Paper: The Role of Long Non-Coding RNA NNT-AS1 in Neoplastic Disease. Cong Zhou, et al. Cancers (Basel). 2020 Nov;12(11):3086. PMC7690676, Figure 2
Possible Homo sapiens genes, matched automatically to the figure's text: PODXL, BCL9, CTNNB1, CDH1, CCND1, MMP21, NDUFA13, ATG7, CDK6, E2F1

Caption: The competing endogenous RNA (ceRNA) mechanisms and potential downstream regulatory mechanisms of NNT-AS1. By sponging miRNAs, NNT-AS1 downregulates these miRNAs and influences downstream targets as well as (A) the Wnt/β–catenin pathway, (B) the PI3K/AKT signaling pathway, (C) the EMT and ERK signaling pathways, and (D) other ceRNA mechanisms, thereby affecting DDP resistance, proliferation, invasion, and metastasis, or inhibiting apoptosis of tumor cells. #: NNT-AS1/miR-22-3p is likely to regulate EMT through the YAP1-mediated ERK pathway. CCA, cholangiocarcinoma; NSCLC, non-small-cell lung cancer; LUSC, lung squamous cell carcinoma; HCC, hepatocellular carcinoma; EMT, epithelial–mesenchymal transition; DDP, cisplatin.
